sodium arsenite (part 11 of 66)
Homo sapiens, Comparative Toxicogenomics Database, MeSH C017947

- QKI protein affects the reaction [MIR155 mRNA affects the reaction [sodium arsenite results in increased expression of BMI1 protein]] (PMID 29240254)
- QKI protein inhibits the reaction [sodium arsenite results in increased expression of BMI1 protein] (PMID 29240254)
- RELA protein affects the reaction [sodium arsenite results in increased expression of BMI1 protein] (PMID 29240254)
- sodium arsenite promotes the reaction [EPAS1 protein binds to BMI1 promoter] (PMID 22662215)
- [sodium arsenite results in increased abundance of Arsenic] which results in decreased expression of BMP1 mRNA (PMID 39836092)
- [sodium arsenite co-treated with Cadmium Chloride co-treated with chromic oxide co-treated with chromous chloride co-treated with lead acetate] results in decreased expression of BMP2 mRNA (PMID 12634122)
- [sodium arsenite co-treated with Cadmium Chloride co-treated with chromic oxide co-treated with chromous chloride co-treated with lead acetate] results in increased expression of BMP4 mRNA (PMID 12634122)
- [sodium arsenite results in increased abundance of Arsenic] which results in decreased expression of BMP4 mRNA (PMID 39836092)
- EGF protein promotes the reaction [sodium arsenite inhibits the reaction [BMP6 protein results in increased phosphorylation of SMAD1 protein]] (PMID 23566955)
- EGF protein promotes the reaction [sodium arsenite inhibits the reaction [BMP6 protein results in increased phosphorylation of SMAD5 protein]] (PMID 23566955)
- sodium arsenite inhibits the reaction [BMP6 protein results in decreased phosphorylation of MAPK1 protein] (PMID 23566955)
- sodium arsenite inhibits the reaction [BMP6 protein results in decreased phosphorylation of MAPK3 protein] (PMID 23566955)
- sodium arsenite inhibits the reaction [BMP6 protein results in increased activity of NOTCH1 protein] (PMID 23566955)
- sodium arsenite inhibits the reaction [BMP6 protein results in increased expression of DUSP12 mRNA] (PMID 28713220)
- sodium arsenite inhibits the reaction [BMP6 protein results in increased expression of DUSP14 mRNA] (PMID 23566955)
- sodium arsenite inhibits the reaction [BMP6 protein results in increased expression of DUSP2 mRNA] (PMID 23566955, 28713220)
- sodium arsenite inhibits the reaction [BMP6 protein results in increased expression of FOXN1 mRNA] (PMID 23566955)
- sodium arsenite inhibits the reaction [BMP6 protein results in increased expression of KRT10 mRNA] (PMID 23566955)
- sodium arsenite inhibits the reaction [BMP6 protein results in increased expression of KRT1 mRNA] (PMID 23566955)
- sodium arsenite inhibits the reaction [BMP6 protein results in increased phosphorylation of SMAD1 protein] (PMID 23566955)
- sodium arsenite inhibits the reaction [BMP6 protein results in increased phosphorylation of SMAD5 protein] (PMID 23566955)
- [[sodium arsenite results in increased abundance of Arsenic] co-treated with [manganese chloride results in increased abundance of Manganese]] results in decreased expression of BMPR1A mRNA (PMID 39836092)
- [sodium arsenite results in increased abundance of Arsenic] which results in decreased expression of BMPR1A mRNA (PMID 39836092)
- [[sodium arsenite results in increased abundance of Arsenic] co-treated with [manganese chloride results in increased abundance of Manganese]] results in decreased expression of BMPR2 mRNA (PMID 39836092)
- [sodium arsenite results in increased abundance of Arsenic] which results in increased expression of BMS1 mRNA (PMID 39836092)
- [[sodium arsenite results in increased abundance of Arsenic] co-treated with [manganese chloride results in increased abundance of Manganese]] results in increased expression of BNC1 mRNA (PMID 39836092)
- [sodium arsenite co-treated with lead acetate] results in increased expression of BNC2 protein (PMID 38072110)
- [[sodium arsenite results in increased abundance of Arsenic] co-treated with [manganese chloride results in increased abundance of Manganese]] results in decreased expression of BNC2 mRNA (PMID 39836092)
- [sodium arsenite results in increased abundance of Arsenic] which results in decreased expression of BNC2 mRNA (PMID 39836092)
- [CARM1 mutant form co-treated with sodium arsenite] results in increased expression of BNIP3 mRNA (PMID 23699174)
- METTL3 protein inhibits the reaction [sodium arsenite results in increased expression of BNIP3 protein] (PMID 39490100)
- [PRMT1 mutant form co-treated with sodium arsenite] results in increased expression of BNIP3 mRNA (PMID 23699174)
- [sodium arsenite co-treated with lead acetate] results in decreased expression of BNIP3 protein (PMID 38072110)
- sodium arsenite inhibits the reaction [METTL3 protein binds to BNIP3 mRNA] (PMID 39490100)
- sodium arsenite inhibits the reaction [YTHDF2 protein binds to BNIP3 3' UTR] (PMID 39490100)
- [sodium arsenite inhibits the reaction [YTHDF2 protein binds to BNIP3 3' UTR]] which results in increased stability of BNIP3 mRNA (PMID 39490100, 39490100)
- [[sodium arsenite results in increased abundance of Arsenic] co-treated with [manganese chloride results in increased abundance of Manganese]] results in increased expression of BNIP3 mRNA (PMID 39836092)
- YTHDF2 inhibits the reaction [sodium arsenite results in increased expression of BNIP3 mRNA] (PMID 39490100)
- YTHDF2 protein inhibits the reaction [sodium arsenite results in increased expression of BNIP3 protein] (PMID 39490100)
- Acetylcysteine inhibits the reaction [sodium arsenite results in increased expression of BNIP3L protein] (PMID 34861471)
- pyrazolanthrone inhibits the reaction [sodium arsenite results in increased expression of BNIP3L protein] (PMID 34861471)
- SQSTM1 protein affects the reaction [sodium arsenite results in increased expression of BNIP3L protein] (PMID 34861471)
- [[sodium arsenite results in increased abundance of Arsenic] co-treated with [manganese chloride results in increased abundance of Manganese]] results in decreased expression of BOD1L1 mRNA (PMID 39836092)
- [sodium arsenite results in increased abundance of Arsenic] which results in decreased expression of BOD1L1 mRNA (PMID 39836092)
- [sodium arsenite results in increased abundance of Arsenic] which results in decreased expression of BOK mRNA (PMID 39836092)
- sodium arsenite promotes the reaction [BOLA2 protein binds to CAPRIN1 protein] (PMID 33939924)
- [sodium arsenite results in increased abundance of Arsenic] which results in increased expression of BORCS7-ASMT mRNA (PMID 39836092)
- [sodium arsenite results in increased abundance of Arsenic] which results in increased expression of BPGM mRNA (PMID 39836092)
- [[sodium arsenite results in increased abundance of Arsenic] co-treated with [manganese chloride results in increased abundance of Manganese]] results in increased expression of BPNT1 mRNA (PMID 39836092)
- [sodium arsenite results in increased abundance of Arsenic] which results in increased expression of BPNT1 mRNA (PMID 39836092)
- BRCA1 protein results in increased susceptibility to sodium arsenite (PMID 37762697)
- Genistein inhibits the reaction [sodium arsenite inhibits the reaction [Estradiol results in increased expression of BRCA1 protein]] (PMID 30664189)
- sodium arsenite inhibits the reaction [Estradiol results in increased expression of BRCA1 protein] (PMID 30664189)
- sodium arsenite inhibits the reaction [[Tamoxifen co-treated with Estradiol] results in increased expression of BRCA1 protein] (PMID 30664189)
- sodium arsenite inhibits the reaction [Zinc binds to BRCA1 protein] (PMID 36087615)
- sodium arsenite promotes the reaction [DNMT1 protein binds to BRCA1 promoter] (PMID 30664189)
- [[sodium arsenite results in increased abundance of Arsenic] co-treated with [manganese chloride results in increased abundance of Manganese]] results in decreased expression of BRCA1 mRNA (PMID 39836092)
- [sodium arsenite co-treated with Tretinoin] results in increased expression of BRCC3 protein (PMID 39571964)
- [sodium arsenite affects the acetylation of H3-4 protein] which affects the methylation of BRD1 promoter (PMID 18448484)
- [sodium arsenite results in increased abundance of Arsenic] which results in decreased expression of BRD1 mRNA (PMID 39836092)
- [sodium arsenite results in increased abundance of Arsenic] which results in decreased expression of BRD9 mRNA (PMID 39836092)
- [[sodium arsenite results in increased abundance of Arsenic] co-treated with [manganese chloride results in increased abundance of Manganese]] results in increased expression of BRF2 mRNA (PMID 39836092)
- [sodium arsenite results in increased abundance of Arsenic] which results in decreased expression of BRF2 mRNA (PMID 39836092)
- [Decitabine co-treated with trichostatin A] inhibits the reaction [sodium arsenite affects the methylation of BRINP1 promoter] (PMID 18448484)
- Decitabine inhibits the reaction [sodium arsenite affects the methylation of BRINP1 promoter] (PMID 18448484)
- [sodium arsenite affects the acetylation of H3-4 protein] which affects the methylation of BRINP1 promoter (PMID 18448484)
- sodium arsenite promotes the reaction [BRPF1 protein binds to Ribonucleotides] (PMID 30528433)
- [sodium arsenite results in increased abundance of Arsenic] which results in increased expression of BRSK2 mRNA (PMID 39836092)
- [sodium arsenite results in increased abundance of Arsenic] which results in decreased expression of BSCL2 mRNA (PMID 39836092)
- [[sodium arsenite results in increased abundance of Arsenic] co-treated with [manganese chloride results in increased abundance of Manganese]] results in increased expression of BSDC1 mRNA (PMID 39836092)
- [sodium arsenite results in increased abundance of Arsenic] which results in increased expression of BSDC1 mRNA (PMID 39836092)
- [[sodium arsenite results in increased abundance of Arsenic] co-treated with [manganese chloride results in increased abundance of Manganese]] results in decreased expression of BTAF1 mRNA (PMID 39836092)
- [sodium arsenite results in increased abundance of Arsenic] which results in decreased expression of BTAF1 mRNA (PMID 39836092)
- [[sodium arsenite results in increased abundance of Arsenic] co-treated with [manganese chloride results in increased abundance of Manganese]] results in decreased expression of BTBD2 mRNA (PMID 39836092)
- [sodium arsenite results in increased abundance of Arsenic] which results in decreased expression of BTBD2 mRNA (PMID 39836092)
- [[sodium arsenite results in increased abundance of Arsenic] co-treated with [manganese chloride results in increased abundance of Manganese]] results in decreased expression of BTBD3 mRNA (PMID 39836092)
- [sodium arsenite results in increased abundance of Arsenic] which results in decreased expression of BTBD3 mRNA (PMID 39836092)
- [[sodium arsenite results in increased abundance of Arsenic] co-treated with [manganese chloride results in increased abundance of Manganese]] results in decreased expression of BTBD6 mRNA (PMID 39836092)
- [[sodium arsenite results in increased abundance of Arsenic] co-treated with [manganese chloride results in increased abundance of Manganese]] results in decreased expression of BTBD9 mRNA (PMID 39836092)
- [sodium arsenite results in increased abundance of Arsenic] which results in decreased expression of BTD mRNA (PMID 39836092)
- [sodium arsenite results in increased abundance of arsenite] which results in decreased expression of BTF3 mRNA (PMID 32076005)
- [sodium arsenite results in increased abundance of arsenite] which results in decreased expression of BTG2 mRNA (PMID 32076005)
- [[sodium arsenite results in increased abundance of Arsenic] co-treated with [manganese chloride results in increased abundance of Manganese]] results in increased expression of BTN2A1 mRNA (PMID 39836092)
- [sodium arsenite results in increased abundance of Arsenic] which results in increased expression of BTN2A1 mRNA (PMID 39836092)
- [sodium arsenite results in increased abundance of Arsenic] which results in increased expression of BTN2A2 mRNA (PMID 39836092)
- [[sodium arsenite results in increased abundance of Arsenic] co-treated with [manganese chloride results in increased abundance of Manganese]] results in decreased expression of BTN3A1 mRNA (PMID 39836092)
- [[sodium arsenite results in increased abundance of Arsenic] co-treated with [manganese chloride results in increased abundance of Manganese]] results in decreased expression of BTN3A2 mRNA (PMID 39836092)
- [sodium arsenite results in increased abundance of Arsenic] which results in decreased expression of BTN3A2 mRNA (PMID 39836092)
- [sodium arsenite results in increased abundance of Arsenic] which results in decreased expression of BTN3A3 mRNA (PMID 39836092)
- [[sodium arsenite results in increased abundance of Arsenic] co-treated with [manganese chloride results in increased abundance of Manganese]] results in decreased expression of BUD13 mRNA (PMID 39836092)
- [sodium arsenite results in increased abundance of Arsenic] which results in decreased expression of BUD13 mRNA (PMID 39836092)
- sodium arsenite promotes the reaction [BUD23 protein binds to CAPRIN1 protein] (PMID 33939924)
- [[sodium arsenite results in increased abundance of Arsenic] co-treated with [manganese chloride results in increased abundance of Manganese]] results in increased expression of BUD23 mRNA (PMID 39836092)
- [sodium arsenite results in increased abundance of Arsenic] which results in increased expression of BUD23 mRNA (PMID 39836092)
- [sodium arsenite co-treated with Tretinoin] results in decreased expression of BUD31 protein (PMID 39571964)
- [[sodium arsenite results in increased abundance of Arsenic] co-treated with [manganese chloride results in increased abundance of Manganese]] results in increased expression of BUD31 mRNA (PMID 39836092)
- sodium arsenite promotes the reaction [H3-3A protein binds to BYSL protein] (PMID 37734572)
- [sodium arsenite results in increased abundance of Arsenic] which results in increased expression of BYSL mRNA (PMID 39836092)
- [[sodium arsenite results in increased abundance of Arsenic] co-treated with [manganese chloride results in increased abundance of Manganese]] results in decreased expression of C10ORF95-AS1 mRNA (PMID 39836092)
- sodium arsenite promotes the reaction [C11ORF68 protein binds to CAPRIN1 protein] (PMID 33939924)
- [[sodium arsenite results in increased abundance of Arsenic] co-treated with [manganese chloride results in increased abundance of Manganese]] results in increased expression of C12ORF43 mRNA (PMID 39836092)
- [sodium arsenite results in increased abundance of Arsenic] which results in increased expression of C12ORF43 mRNA (PMID 39836092)
- [sodium arsenite results in increased abundance of Arsenic] which results in increased expression of C16ORF87 mRNA (PMID 39836092)
- sodium arsenite promotes the reaction [C17ORF100 protein binds to CAPRIN1 protein] (PMID 33939924)
- [sodium arsenite co-treated with Tretinoin] results in decreased expression of C18ORF32 protein (PMID 39571964)
- [[sodium arsenite results in increased abundance of Arsenic] co-treated with [manganese chloride results in increased abundance of Manganese]] results in decreased expression of C18ORF54 mRNA (PMID 39836092)
- [sodium arsenite results in increased abundance of Arsenic] which results in decreased expression of C18ORF54 mRNA (PMID 39836092)
- [sodium arsenite results in increased abundance of Arsenic] which results in increased expression of C1D mRNA (PMID 39836092)
- [sodium arsenite results in increased abundance of Arsenic] which results in increased expression of C1ORF159 mRNA (PMID 39836092)
- [sodium arsenite results in increased abundance of Arsenic] which results in decreased expression of C1ORF174 mRNA (PMID 39836092)
- [[sodium arsenite results in increased abundance of Arsenic] co-treated with [manganese chloride results in increased abundance of Manganese]] results in decreased expression of C1ORF21 mRNA (PMID 39836092)
- [sodium arsenite results in increased abundance of Arsenic] which results in decreased expression of C1ORF21 mRNA (PMID 39836092)
- [[sodium arsenite results in increased abundance of Arsenic] co-treated with [manganese chloride results in increased abundance of Manganese]] results in increased expression of C1ORF74 mRNA (PMID 39836092)
- [sodium arsenite results in increased abundance of Arsenic] which results in increased expression of C1ORF74 mRNA (PMID 39836092)
- [[sodium arsenite results in increased abundance of Arsenic] co-treated with [manganese chloride results in increased abundance of Manganese]] results in increased expression of C1QBP mRNA (PMID 39836092)
- [sodium arsenite results in increased abundance of Arsenic] which results in increased expression of C1QBP mRNA (PMID 39836092)
- [sodium arsenite results in increased abundance of Arsenic] which results in decreased expression of C1QL1 mRNA (PMID 39836092)
- [[sodium arsenite results in increased abundance of Arsenic] co-treated with [manganese chloride results in increased abundance of Manganese]] results in decreased expression of C1QL4 mRNA (PMID 39836092)
- [sodium arsenite results in increased abundance of Arsenic] which results in decreased expression of C1QL4 mRNA (PMID 39836092)
- [Decitabine co-treated with trichostatin A] inhibits the reaction [sodium arsenite affects the methylation of C1QTNF6 promoter] (PMID 18448484)
- Decitabine inhibits the reaction [sodium arsenite affects the methylation of C1QTNF6 promoter] (PMID 18448484)
- [sodium arsenite affects the acetylation of H3-4 protein] which affects the methylation of C1QTNF6 promoter (PMID 18448484)
- [[sodium arsenite results in increased abundance of Arsenic] co-treated with [manganese chloride results in increased abundance of Manganese]] results in decreased expression of C1QTNF6 mRNA (PMID 39836092)
- [sodium arsenite results in increased abundance of Arsenic] which results in decreased expression of C1QTNF6 mRNA (PMID 39836092)
- [[sodium arsenite results in increased abundance of Arsenic] co-treated with [manganese chloride results in increased abundance of Manganese]] results in decreased expression of C1RL mRNA (PMID 39836092)
- [sodium arsenite results in increased abundance of Arsenic] which results in decreased expression of C1RL mRNA (PMID 39836092)
- sodium arsenite results in increased expression of and affects the splicing of C1S mRNA (PMID 25879800)
- [sodium arsenite results in increased abundance of Arsenic] which results in decreased expression of C2CD5 mRNA (PMID 39836092)
- [[sodium arsenite results in increased abundance of Arsenic] co-treated with [manganese chloride results in increased abundance of Manganese]] results in increased expression of C2ORF42 mRNA (PMID 39836092)
- [sodium arsenite results in increased abundance of Arsenic] which results in increased expression of C2ORF42 mRNA (PMID 39836092)
- [sodium arsenite results in increased abundance of Arsenic] which results in decreased expression of C3ORF52 mRNA (PMID 39836092)
- [[sodium arsenite results in increased abundance of Arsenic] co-treated with [manganese chloride results in increased abundance of Manganese]] results in decreased expression of C5ORF24 mRNA (PMID 39836092)
- [sodium arsenite results in increased abundance of Arsenic] which results in decreased expression of C5ORF24 mRNA (PMID 39836092)
- [[sodium arsenite results in increased abundance of Arsenic] co-treated with [manganese chloride results in increased abundance of Manganese]] results in decreased expression of C6ORF120 mRNA (PMID 39836092)
- [[sodium arsenite results in increased abundance of Arsenic] co-treated with [manganese chloride results in increased abundance of Manganese]] results in increased expression of C6ORF132 mRNA (PMID 39836092)
- [sodium arsenite results in increased abundance of Arsenic] which results in decreased expression of C6ORF136 mRNA (PMID 39836092)
- [[sodium arsenite results in increased abundance of Arsenic] co-treated with [manganese chloride results in increased abundance of Manganese]] results in increased expression of C8ORF33 mRNA (PMID 39836092)
- [sodium arsenite results in increased abundance of Arsenic] which results in increased expression of C8ORF33 mRNA (PMID 39836092)
- [sodium arsenite results in increased abundance of Arsenic] which results in increased expression of C9ORF78 mRNA (PMID 39836092)
- [[sodium arsenite results in increased abundance of Arsenic] co-treated with [manganese chloride results in increased abundance of Manganese]] results in decreased expression of CAAP1 mRNA (PMID 39836092)
- [sodium arsenite results in increased abundance of Arsenic] which results in decreased expression of CABIN1 mRNA (PMID 39836092)
- [sodium arsenite results in increased abundance of Arsenic] which results in decreased expression of CABLES2 mRNA (PMID 39836092)
- [sodium arsenite results in increased abundance of Arsenic] which results in increased expression of CACFD1 mRNA (PMID 39836092)
- [[sodium arsenite results in increased abundance of Arsenic] co-treated with [manganese chloride results in increased abundance of Manganese]] results in increased expression of CACNB1 mRNA (PMID 39836092)
- [sodium arsenite results in increased abundance of Arsenic] which results in increased expression of CACNB1 mRNA (PMID 39836092)
- [[sodium arsenite results in increased abundance of Arsenic] co-treated with [manganese chloride results in increased abundance of Manganese]] results in decreased expression of CACNG4 mRNA (PMID 39836092)
- [sodium arsenite results in increased abundance of Arsenic] which results in decreased expression of CACNG4 mRNA (PMID 39836092)
- [sodium arsenite results in increased abundance of Arsenic] which results in increased expression of CACUL1 mRNA (PMID 39836092)
- [[sodium arsenite results in increased abundance of Arsenic] co-treated with [manganese chloride results in increased abundance of Manganese]] results in increased expression of CACYBP mRNA (PMID 39836092)
- [sodium arsenite results in increased abundance of Arsenic] which results in increased expression of CACYBP mRNA (PMID 39836092)
- [sodium arsenite results in increased abundance of Arsenic] which results in decreased expression of CAD mRNA (PMID 39836092)
- [sodium arsenite results in increased abundance of Arsenic] which results in decreased expression of CADM1 mRNA (PMID 39836092)
- [[sodium arsenite results in increased abundance of Arsenic] co-treated with [manganese chloride results in increased abundance of Manganese]] results in increased expression of CADM4 mRNA (PMID 39836092)
- [sodium arsenite results in increased abundance of Arsenic] which results in increased expression of CADM4 mRNA (PMID 39836092)
- [[sodium arsenite results in increased abundance of Arsenic] co-treated with [manganese chloride results in increased abundance of Manganese]] results in decreased expression of CALCOCO1 mRNA (PMID 39836092)
- [sodium arsenite results in increased abundance of Arsenic] which results in decreased expression of CALCOCO1 mRNA (PMID 39836092)
- [[sodium arsenite results in increased abundance of Arsenic] co-treated with [manganese chloride results in increased abundance of Manganese]] results in increased expression of CALD1 mRNA (PMID 39836092)
- [sodium arsenite results in increased abundance of Arsenic] which results in increased expression of CALD1 mRNA (PMID 39836092)
- [[sodium arsenite results in increased abundance of Arsenic] co-treated with [manganese chloride results in increased abundance of Manganese]] results in increased expression of CALHM2 mRNA (PMID 39836092)
- [sodium arsenite results in increased abundance of Arsenic] which results in increased expression of CALM1 mRNA (PMID 39836092)
- [sodium arsenite results in increased abundance of Arsenic] which results in decreased expression of CALM3 mRNA (PMID 39836092)
- [sodium arsenite results in increased abundance of arsenite] which results in increased expression of CALR mRNA (PMID 32076005)
- [sodium arsenite results in increased abundance of Arsenic] which results in decreased expression of CAMK1 mRNA (PMID 39836092)
- [sodium arsenite results in increased abundance of Arsenic] which results in decreased expression of CAMKK2 mRNA (PMID 39836092)
- [[sodium arsenite results in increased abundance of Arsenic] co-treated with [manganese chloride results in increased abundance of Manganese]] results in increased expression of CAMLG mRNA (PMID 39836092)
- [sodium arsenite results in increased abundance of Arsenic] which results in increased expression of CAMLG mRNA (PMID 39836092)
- [[sodium arsenite results in increased abundance of Arsenic] co-treated with [manganese chloride results in increased abundance of Manganese]] results in increased expression of CAMSAP1 mRNA (PMID 39836092)
- sodium arsenite promotes the reaction [CAMSAP2 protein binds to CAPRIN1 protein] (PMID 33939924)
- [sodium arsenite results in increased abundance of Arsenic] promotes the reaction [[Calcium results in increased cleavage of CAPN1 protein] which results in increased degradation of CAPN1 protein] (PMID 31398423)
- [sodium arsenite results in increased abundance of Arsenic] which results in increased cleavage of and results in increased degradation of CAPN1 protein (PMID 31398423)
- [sodium arsenite results in increased abundance of Arsenic] which results in increased cleavage of CAPN1 protein (PMID 31398423)
- [sodium arsenite results in increased abundance of Arsenic] which results in increased expression of CAPN1 mRNA (PMID 31398423)
- oxymatrine promotes the reaction [sodium arsenite results in increased expression of CAPN2 protein] (PMID 33241020)
- Emetine inhibits the reaction [sodium arsenite affects the localization of CAPRIN1 protein] (PMID 19073175)
- sodium arsenite promotes the reaction [CAVIN1 protein binds to CAPRIN1 protein] (PMID 33939924)
- sodium arsenite promotes the reaction [CCDC71 protein binds to CAPRIN1 protein] (PMID 33939924)
- sodium arsenite promotes the reaction [CCNL2 protein binds to CAPRIN1 protein] (PMID 33939924)
- sodium arsenite promotes the reaction [CCT7 protein binds to CAPRIN1 protein] (PMID 33939924)
- sodium arsenite promotes the reaction [CDC16 protein binds to CAPRIN1 protein] (PMID 33939924)
- sodium arsenite promotes the reaction [CDC27 protein binds to CAPRIN1 protein] (PMID 33939924)
- sodium arsenite promotes the reaction [CDIPT protein binds to CAPRIN1 protein] (PMID 33939924)
- sodium arsenite promotes the reaction [CDK5 protein binds to CAPRIN1 protein] (PMID 33939924)
- sodium arsenite promotes the reaction [CENPE protein binds to CAPRIN1 protein] (PMID 33939924)
- sodium arsenite promotes the reaction [CEP131 protein binds to CAPRIN1 protein] (PMID 33939924)
- sodium arsenite promotes the reaction [CHCHD3 protein binds to CAPRIN1 protein] (PMID 33939924)
- sodium arsenite promotes the reaction [CHD1 protein binds to CAPRIN1 protein] (PMID 33939924)
- sodium arsenite promotes the reaction [CHTOP protein binds to CAPRIN1 protein] (PMID 33939924)
- sodium arsenite promotes the reaction [CKM protein binds to CAPRIN1 protein] (PMID 33939924)
- sodium arsenite promotes the reaction [CLINT1 protein binds to CAPRIN1 protein] (PMID 33939924)
- sodium arsenite promotes the reaction [CMPK1 protein binds to CAPRIN1 protein] (PMID 33939924)
- sodium arsenite promotes the reaction [CNOT4 protein binds to CAPRIN1 protein] (PMID 33939924)
- sodium arsenite promotes the reaction [COG5 protein binds to CAPRIN1 protein] (PMID 33939924)
- sodium arsenite promotes the reaction [CPA4 protein binds to CAPRIN1 protein] (PMID 33939924)
- sodium arsenite promotes the reaction [CSNK2A2 protein binds to CAPRIN1 protein] (PMID 33939924)
- sodium arsenite promotes the reaction [CTPS1 protein binds to CAPRIN1 protein] (PMID 33939924)
- sodium arsenite promotes the reaction [DDX46 protein binds to CAPRIN1 protein] (PMID 33939924)
- sodium arsenite promotes the reaction [DHCR24 protein binds to CAPRIN1 protein] (PMID 33939924)
- sodium arsenite promotes the reaction [DMD protein binds to CAPRIN1 protein] (PMID 33939924)
- sodium arsenite promotes the reaction [DNAJB4 protein binds to CAPRIN1 protein] (PMID 33939924)
- sodium arsenite promotes the reaction [DOCK9 protein binds to CAPRIN1 protein] (PMID 33939924)
- sodium arsenite promotes the reaction [DTYMK protein binds to CAPRIN1 protein] (PMID 33939924)
- sodium arsenite promotes the reaction [DYNC1LI1 protein binds to CAPRIN1 protein] (PMID 33939924)
- sodium arsenite promotes the reaction [DYNLL2 protein binds to CAPRIN1 protein] (PMID 33939924)
- sodium arsenite promotes the reaction [ECH1 protein binds to CAPRIN1 protein] (PMID 33939924)
- sodium arsenite promotes the reaction [EIF2A protein binds to CAPRIN1 protein] (PMID 33939924)
- sodium arsenite promotes the reaction [EIF2D protein binds to CAPRIN1 protein] (PMID 33939924)
- sodium arsenite promotes the reaction [EIF4A2 protein binds to CAPRIN1 protein] (PMID 33939924)
- sodium arsenite promotes the reaction [ELMO2 protein binds to CAPRIN1 protein] (PMID 33939924)
- sodium arsenite promotes the reaction [ELOB protein binds to CAPRIN1 protein] (PMID 33939924)
- sodium arsenite promotes the reaction [ELOVL1 protein binds to CAPRIN1 protein] (PMID 33939924)
- sodium arsenite promotes the reaction [EMC1 protein binds to CAPRIN1 protein] (PMID 33939924)
- sodium arsenite promotes the reaction [ERP29 protein binds to CAPRIN1 protein] (PMID 33939924)
- sodium arsenite promotes the reaction [EXOC6B protein binds to CAPRIN1 protein] (PMID 33939924)
- sodium arsenite promotes the reaction [EXOSC5 protein binds to CAPRIN1 protein] (PMID 33939924)
- sodium arsenite promotes the reaction [FGF3 protein binds to CAPRIN1 protein] (PMID 33939924)
- sodium arsenite promotes the reaction [FKBP2 protein binds to CAPRIN1 protein] (PMID 33939924)
- sodium arsenite promotes the reaction [FMNL1 protein binds to CAPRIN1 protein] (PMID 33939924)
